Kinetic measurements of one enzymatic reaction
Rhodococcus erythropolis: 3-oxosteroid 1-dehydrogenase (EC 1.3.99.4), kstD2 (Q8RLT5). Source: 3-Keto-5alpha-steroid Delta(1)-dehydrogenase from Rhodococcus erythropolis SQ1 and its orthologue in Mycobacterium tuberculosis H37Rv are highly specific enzymes that function in cholesterol catabolism (PMID 18031290).
  - forward direction; cofactor FAD; rate law Michaelis-Menten; recombinant; pH 7.4, 30 °C; Km(9alpha-Hydroxy-4-androstene-3,17-dione) 5.8e-05 ± 9e-06 M, concentration(2,6-Dichloroindophenol) 8e-05 M
Rhodococcus erythropolis: 3-oxosteroid 1-dehydrogenase (EC 1.3.99.4), kstD1 (Q9RA02). Source: 3-Keto-5alpha-steroid Delta(1)-dehydrogenase from Rhodococcus erythropolis SQ1 and its orthologue in Mycobacterium tuberculosis H37Rv are highly specific enzymes that function in cholesterol catabolism (PMID 18031290).
  - forward direction; cofactor FAD; rate law Michaelis-Menten; recombinant; pH 7.4, 30 °C; Km(9alpha-Hydroxy-4-androstene-3,17-dione) 0.000119 ± 1.1e-05 M, concentration(2,6-Dichloroindophenol) 8e-05 M

Reaction: 2,6-Dichloroindophenol + 9alpha-Hydroxy-4-androstene-3,17-dione <-> Reduced 2,6-dichlorophenolindophenol + 9alpha-Hydroxy-androst-1,4-diene-3,17-dione (SABIO-RK)